Pathway: gluconeogenesis
Organism: Bacillus cereus (strain 03BB102)

Class: Carbohydrate biosynthesis

Member: Phosphoenolpyruvate carboxykinase (ATP), gene pckA (BCA_4894), UniProt C1EW38, EC 4.1.1.49
  oxaloacetate + ATP = phosphoenolpyruvate + ADP + CO2 [RHEA:18617]
  Cofactors: Mn(2+)
  Location: Cytoplasm
  Function: Involved in the gluconeogenesis. Catalyzes the conversion of oxaloacetate (OAA) to phosphoenolpyruvate (PEP) through direct phosphoryl transfer between the nucleoside triphosphate and OAA.
  Evidence for the pathway: by sequence model
